MNXR130372: putrescine carbamoyltransferase

Reaction: carbamoyl phosphate + propane-1,3-diamine = N-Carbamoyl-1,3-diaminopropane + phosphate
Not balanced or not checked.
Compounds:
- carbamoyl phosphate (MNXM138; chebi:58228), CH2NO5P, charge -2, SMILES [H]N([H])C(=O)OP(=O)([O-])[O-]
- propane-1,3-diamine (MNXM350; chebi:57484), C3H12N2, charge 2, SMILES [NH3+]CCC[NH3+]
- N-Carbamoyl-1,3-diaminopropane (MNXM168522; sabiorkM:26342)
- phosphate (MNXM9; chebi:43474), HO4P, charge -2, SMILES [H]OP(=O)([O-])[O-]
EC numbers: 2.1.3.6 (putrescine carbamoyltransferase)

The same reaction in each source database:
- SABIO-RK 11274: Carbamoyl phosphate + 1,3-Diaminopropane = Phosphate + N-Carbamoyl-1,3-diaminopropane
